L-histidine degradation into L-glutamate in Brucella suis biovar 1 (strain 1330)

Class: Amino-acid degradation

Sub-pathway: N-formimidoyl-L-glutamate from L-histidine
Step 1 of 3: Histidine ammonia-lyase, gene hutH (BRA0930), UniProt Q8FVB4, EC 4.3.1.3
  L-histidine = trans-urocanate + NH4(+) [RHEA:21232]
  Location: Cytoplasm
  Evidence for the pathway: by sequence model
Step 2 of 3: Urocanate hydratase, gene hutU (BRA0932), UniProt Q8FVB2, EC 4.2.1.49
  4-imidazolone-5-propanoate = trans-urocanate + H2O [RHEA:13101]
  Cofactors: NAD(+)
  Location: Cytoplasm
  Function: Catalyzes the conversion of urocanate to 4-imidazolone-5-propionate.
  Evidence for the pathway: by sequence model
Step 3 of 3: Imidazolonepropionase, gene hutI (BRA0929), UniProt Q8FVB5, EC 3.5.2.7
  4-imidazolone-5-propanoate + H2O = N-formimidoyl-L-glutamate [RHEA:23660]
  Cofactors: Zn(2+), Fe(3+)
  Location: Cytoplasm
  Function: Catalyzes the hydrolytic cleavage of the carbon-nitrogen bond in imidazolone-5-propanoate to yield N-formimidoyl-L-glutamate. It is the third step in the universal histidine degradation pathway.
  Evidence for the pathway: by sequence model
